Organism: Homo sapiens
Source: CORUM
Cell line: HepG2 cells
Purification: coimmunoprecipitation
Reference: PMID 33641163

Subunits (2):
- GCGR (glucagon receptor): Glucagon receptor
- YWHAB (tyrosine 3-monooxygenase/tryptophan 5-monooxygenase activation protein beta): 14-3-3 protein beta/alpha

Complex: GCGR-YWHAB complex
Mechanistic analysis indicates that YWHAB forms a phosphorylation-dependent complex with GCGR and directly interacts with forkhead box O1 (FOXO1).
Functions: G protein-coupled receptor signaling pathway; response to glucagon; glucose homeostasis
